# Extracellular side
Organism: Homo sapiens
Source: UniProt location, features

Members (16):
- CNTN1, GLIPR1L1, GPC1, GPC2, GPC3, GPC4, GPC5, GPC6, MMP17, MMP25, NTNG1, NTNG2, OTOA, SEMA7A, TECTA, TECTB